# tRNA N(3)-methylcytidine methyltransferase METTL2
KEGG ortholog K24974
Symbol: METTL2
EC: 2.1.1.-

[Functional classification]
KEGG Orthology (KO) > Brite Hierarchies > Protein families: genetic information processing > Transfer RNA biogenesis
Transfer RNA biogenesis > Eukaryotic type > tRNA modification factors > Methyltransferases

[Genes in model organisms]
Homo sapiens (human): METTL2A, METTL2B
Mus musculus (house mouse): Mettl2
Drosophila melanogaster (fruit fly): Mettl2
Rattus norvegicus (rat): Mettl2a
Danio rerio (zebrafish): mettl2a

[References]
Xu L et al. Three distinct 3-methylcytidine (m(3)C) methyltransferases modify tRNA and mRNA in mice and humans. J Biol Chem 292:14695-14703 (2017) PMID:28655767
